Resveratrol (part 12 of 38)
Homo sapiens, Comparative Toxicogenomics Database, MeSH D000077185

- [Plant Extracts co-treated with Resveratrol] results in decreased expression of FAM170B mRNA (PMID 23557933)
- [Coumestrol co-treated with Resveratrol] results in decreased expression of FAM171B mRNA (PMID 19167446)
- [Plant Extracts co-treated with Resveratrol] results in decreased expression of FAM174C mRNA (PMID 23557933)
- [Plant Extracts co-treated with Resveratrol] results in decreased expression of FAM178B mRNA (PMID 23557933)
- [Plant Extracts co-treated with Resveratrol] results in decreased expression of FAM182A mRNA (PMID 23557933)
- [Plant Extracts co-treated with Resveratrol] results in decreased expression of FAM184B mRNA (PMID 23557933)
- [Plant Extracts co-treated with Resveratrol] results in increased expression of FAM185A mRNA (PMID 23557933)
- [Plant Extracts co-treated with Resveratrol] results in increased expression of FAM199X mRNA (PMID 23557933)
- [Plant Extracts co-treated with Resveratrol] results in increased expression of FAM200B mRNA (PMID 23557933)
- [Plant Extracts co-treated with Resveratrol] results in increased expression of FAM210A mRNA (PMID 23557933)
- [Plant Extracts co-treated with Resveratrol] results in decreased expression of FAM215A mRNA (PMID 23557933)
- [Plant Extracts co-treated with Resveratrol] results in increased expression of FAM217B mRNA (PMID 23557933)
- [Plant Extracts co-treated with Resveratrol] results in decreased expression of FAM219A mRNA (PMID 23557933)
- [Plant Extracts co-treated with Resveratrol] results in increased expression of FAM221A mRNA (PMID 23557933)
- [Plant Extracts co-treated with Resveratrol] results in decreased expression of FAM222A mRNA (PMID 23557933)
- [Plant Extracts co-treated with Resveratrol] results in decreased expression of FAM222B mRNA (PMID 23557933)
- [Plant Extracts co-treated with Resveratrol] results in decreased expression of FAM241B mRNA (PMID 23557933)
- [Plant Extracts co-treated with Resveratrol] results in decreased expression of FAM27E3 mRNA (PMID 23557933)
- [Plant Extracts co-treated with Resveratrol] results in increased expression of FAM32A mRNA (PMID 23557933)
- [Plant Extracts co-treated with Resveratrol] results in decreased expression of FAM3A mRNA (PMID 23557933)
- [Plant Extracts co-treated with Resveratrol] results in decreased expression of FAM3D mRNA (PMID 23557933)
- [Coumestrol co-treated with Resveratrol] results in decreased expression of FAM43A mRNA (PMID 19167446)
- [Plant Extracts co-treated with Resveratrol] results in decreased expression of FAM47A mRNA (PMID 23557933)
- [Plant Extracts co-treated with Resveratrol] results in increased expression of FAM72D mRNA (PMID 23557933)
- [Plant Extracts co-treated with Resveratrol] results in increased expression of FAM76A mRNA (PMID 23557933)
- [Plant Extracts co-treated with Resveratrol] results in decreased expression of FAM78B mRNA (PMID 23557933)
- [Plant Extracts co-treated with Resveratrol] results in decreased expression of FAM83A-AS1 mRNA (PMID 23557933)
- [Plant Extracts co-treated with Resveratrol] results in decreased expression of FAM83E mRNA (PMID 23557933)
- [Plant Extracts co-treated with Resveratrol] results in decreased expression of FAM86EP mRNA (PMID 23557933)
- [Plant Extracts co-treated with Resveratrol] results in decreased expression of FAM86JP mRNA (PMID 23557933)
- [Plant Extracts co-treated with Resveratrol] results in decreased expression of FAM87B mRNA (PMID 23557933)
- [Plant Extracts co-treated with Resveratrol] results in increased expression of FAM91A1 mRNA (PMID 23557933)
- [Plant Extracts co-treated with Resveratrol] results in increased expression of FAM98A mRNA (PMID 23557933)
- [Plant Extracts co-treated with Resveratrol] results in increased expression of FAN1 mRNA (PMID 23557933)
- [Coumestrol co-treated with Resveratrol] results in increased expression of FANCA mRNA (PMID 19167446)
- [Coumestrol co-treated with Resveratrol] results in increased expression of FANCD2 mRNA (PMID 19167446)
- [Plant Extracts co-treated with Resveratrol] results in increased expression of FANCD2 mRNA (PMID 23557933)
- [Plant Extracts co-treated with Resveratrol] results in increased expression of FANCF mRNA (PMID 23557933)
- [Coumestrol co-treated with Resveratrol] results in increased expression of FANCG mRNA (PMID 19167446)
- [Coumestrol co-treated with Resveratrol] results in increased expression of FANCI mRNA (PMID 19167446)
- [Plant Extracts co-treated with Resveratrol] results in increased expression of FANCI mRNA (PMID 23557933)
- [Coumestrol co-treated with Resveratrol] results in increased expression of FANCL mRNA (PMID 19167446)
- [Plant Extracts co-treated with Resveratrol] results in increased expression of FANCM mRNA (PMID 23557933)
- [Plant Extracts co-treated with Resveratrol] results in increased expression of FAR1 mRNA (PMID 23557933)
- [allyl sulfide co-treated with Resveratrol] results in increased expression of FAS protein (PMID 18512326)
- Capsaicin promotes the reaction [Resveratrol results in increased expression of FAS protein] (PMID 19846903)
- FAS protein results in increased susceptibility to Resveratrol (PMID 19561642)
- [IFNG protein results in increased expression of and results in increased localization of FAS protein] which results in increased susceptibility to Resveratrol (PMID 19561642)
- Nystatin inhibits the reaction [Resveratrol affects the localization of FAS protein] (PMID 12902349)
- Resveratrol inhibits the reaction [Oxygen deficiency results in increased expression of FASLG mRNA] (PMID 23452621)
- Resveratrol promotes the reaction [FOXO3 protein binds to FASLG promoter] (PMID 17513867)
- SB 203580 promotes the reaction [Resveratrol results in increased cleavage of FASLG protein] (PMID 22644961)
- Resveratrol inhibits the reaction [Hydrocortisone results in increased expression of FASN mRNA] (PMID 30776459)
- Resveratrol inhibits the reaction [T0901317 results in increased expression of FASN mRNA] (PMID 23651738)
- [Resveratrol results in increased activity of SIRT1 protein] inhibits the reaction [[Glucose results in increased expression of FASN protein] which results in increased abundance of Triglycerides] (PMID 18482975)
- [Plant Extracts co-treated with Resveratrol] results in decreased expression of FASTK mRNA (PMID 23557933)
- [Plant Extracts co-treated with Resveratrol] results in increased expression of FASTKD1 mRNA (PMID 23557933)
- [Plant Extracts co-treated with Resveratrol] results in increased expression of FASTKD2 mRNA (PMID 23557933)
- [Plant Extracts co-treated with Resveratrol] results in increased expression of FBH1 mRNA (PMID 23557933)
- [Plant Extracts co-treated with Resveratrol] results in decreased expression of FBLIM1 mRNA (PMID 23557933)
- [Plant Extracts co-treated with Resveratrol] results in decreased expression of FBLN2 mRNA (PMID 23557933)
- [Plant Extracts co-treated with Resveratrol] results in decreased expression of FBRS mRNA (PMID 23557933)
- [Plant Extracts co-treated with Resveratrol] results in decreased expression of FBRSL1 mRNA (PMID 23557933)
- [Plant Extracts co-treated with Resveratrol] results in decreased expression of FBXL16 mRNA (PMID 23557933)
- [Plant Extracts co-treated with Resveratrol] results in decreased expression of FBXL18 mRNA (PMID 23557933)
- [Plant Extracts co-treated with Resveratrol] results in increased expression of FBXL20 mRNA (PMID 23557933)
- [Plant Extracts co-treated with Resveratrol] results in increased expression of FBXL3 mRNA (PMID 23557933)
- [Plant Extracts co-treated with Resveratrol] results in decreased expression of FBXL6 mRNA (PMID 23557933)
- [Plant Extracts co-treated with Resveratrol] results in decreased expression of FBXL7 mRNA (PMID 23557933)
- [Plant Extracts co-treated with Resveratrol] results in decreased expression of FBXL9P mRNA (PMID 23557933)
- [Plant Extracts co-treated with Resveratrol] results in increased expression of FBXO11 mRNA (PMID 23557933)
- [Plant Extracts co-treated with Resveratrol] results in decreased expression of FBXO17 mRNA (PMID 23557933)
- [Plant Extracts co-treated with Resveratrol] results in increased expression of FBXO22 mRNA (PMID 23557933)
- [Plant Extracts co-treated with Resveratrol] results in increased expression of FBXO30 mRNA (PMID 23557933)
- [Plant Extracts co-treated with Resveratrol] results in increased expression of FBXO34 mRNA (PMID 23557933)
- [Plant Extracts co-treated with Resveratrol] results in increased expression of FBXO45 mRNA (PMID 23557933)
- [Plant Extracts co-treated with Resveratrol] results in decreased expression of FBXO46 mRNA (PMID 23557933)
- [Plant Extracts co-treated with Resveratrol] results in increased expression of FBXO48 mRNA (PMID 23557933)
- [Coumestrol co-treated with Resveratrol] results in increased expression of FBXO5 mRNA (PMID 19167446)
- [Plant Extracts co-treated with Resveratrol] results in increased expression of FBXO9 mRNA (PMID 23557933)
- [Plant Extracts co-treated with Resveratrol] results in increased expression of FBXW2 mRNA (PMID 23557933)
- [Plant Extracts co-treated with Resveratrol] results in increased expression of FCHSD1 mRNA (PMID 23557933)
- [Plant Extracts co-treated with Resveratrol] results in increased expression of FCHSD2 mRNA (PMID 23557933)
- [Plant Extracts co-treated with Resveratrol] results in decreased expression of FCMR mRNA (PMID 23557933)
- [Plant Extracts co-treated with Resveratrol] results in decreased expression of FCN3 mRNA (PMID 23557933)
- [Coumestrol co-treated with Resveratrol] results in increased expression of FDFT1 mRNA (PMID 19167446)
- Resveratrol inhibits the reaction [Simvastatin results in increased expression of FDFT1 mRNA] (PMID 23386644)
- [Coumestrol co-treated with Resveratrol] results in increased expression of FDPS mRNA (PMID 19167446)
- Resveratrol inhibits the reaction [Simvastatin results in increased expression of FDPS mRNA] (PMID 23386644)
- [Plant Extracts co-treated with Resveratrol] results in increased expression of FEM1B mRNA (PMID 23557933)
- [Coumestrol co-treated with Resveratrol] results in increased expression of FEN1 mRNA (PMID 19167446)
- [Plant Extracts co-treated with Resveratrol] results in increased expression of FER mRNA (PMID 23557933)
- [Plant Extracts co-treated with Resveratrol] results in decreased expression of FER1L6-AS2 mRNA (PMID 23557933)
- [Plant Extracts co-treated with Resveratrol] results in increased expression of FEZ2 mRNA (PMID 23557933)
- [Plant Extracts co-treated with Resveratrol] results in decreased expression of FEZF1 mRNA (PMID 23557933)
- [Plant Extracts co-treated with Resveratrol] results in decreased expression of FEZF2 mRNA (PMID 23557933)
- [Plant Extracts co-treated with Resveratrol] results in decreased expression of FFAR1 mRNA (PMID 23557933)
- [Plant Extracts co-treated with Resveratrol] results in decreased expression of FFAR3 mRNA (PMID 23557933)
- [Plant Extracts co-treated with Resveratrol] results in decreased expression of FGD5 mRNA (PMID 23557933)
- [Plant Extracts co-treated with Resveratrol] results in decreased expression of FGF10 mRNA (PMID 23557933)
- [Plant Extracts co-treated with Resveratrol] results in decreased expression of FGF11 mRNA (PMID 23557933)
- [Plant Extracts co-treated with Resveratrol] results in decreased expression of FGF12 mRNA (PMID 23557933)
- [Plant Extracts co-treated with Resveratrol] results in decreased expression of FGF16 mRNA (PMID 23557933)
- [Plant Extracts co-treated with Resveratrol] results in decreased expression of FGF23 mRNA (PMID 23557933)
- [Plant Extracts co-treated with Resveratrol] results in decreased expression of FGF6 mRNA (PMID 23557933)
- [Plant Extracts co-treated with Resveratrol] results in decreased expression of FGF8 mRNA (PMID 23557933)
- [Plant Extracts co-treated with Resveratrol] results in increased expression of FGFR1OP2 mRNA (PMID 23557933)
- [Plant Extracts co-treated with Resveratrol] results in increased expression of FH mRNA (PMID 23557933)
- [Plant Extracts co-treated with Resveratrol] results in decreased expression of FHDC1 mRNA (PMID 23557933)
- [Coumestrol co-treated with Resveratrol] results in increased expression of FHL2 mRNA (PMID 19167446)
- [Plant Extracts co-treated with Resveratrol] results in decreased expression of FIBCD1 mRNA (PMID 23557933)
- [Plant Extracts co-treated with Resveratrol] results in increased expression of FIG4 mRNA (PMID 23557933)
- [Coumestrol co-treated with Resveratrol] results in increased expression of FIGNL1 mRNA (PMID 19167446)
- [Coumestrol co-treated with Resveratrol] results in increased expression of FIRRM mRNA (PMID 19167446)
- [Plant Extracts co-treated with Resveratrol] results in decreased expression of FKBP10 mRNA (PMID 23557933)
- [Coumestrol co-treated with Resveratrol] results in increased expression of FKBP11 mRNA (PMID 19167446)
- [Plant Extracts co-treated with Resveratrol] results in increased expression of FKBP14 mRNA (PMID 23557933)
- [Plant Extracts co-treated with Resveratrol] results in decreased expression of FKBP1B mRNA (PMID 23557933)
- [Coumestrol co-treated with Resveratrol] results in increased expression of FKBP4 mRNA (PMID 19167446)
- [Coumestrol co-treated with Resveratrol] results in increased expression of FKBP5 mRNA (PMID 19167446)
- [Plant Extracts co-treated with Resveratrol] results in decreased expression of FKBP8 mRNA (PMID 23557933)
- [Plant Extracts co-treated with Resveratrol] results in decreased expression of FKBPL mRNA (PMID 23557933)
- [Plant Extracts co-treated with Resveratrol] results in decreased expression of FLRT1 mRNA (PMID 23557933)
- [Plant Extracts co-treated with Resveratrol] results in decreased expression of FLRT2 mRNA (PMID 23557933)
- Resveratrol inhibits the reaction [2-furoyl-LIGRLO-amide results in increased expression of FLT1 mRNA] (PMID 26933402)
- Resveratrol inhibits the reaction [2-furoyl-LIGRLO-amide results in increased secretion of FLT1 protein] (PMID 26933402)
- Resveratrol inhibits the reaction [Tetradecanoylphorbol Acetate results in increased secretion of FLT1 protein] (PMID 22197494)
- [Plant Extracts co-treated with Resveratrol] results in decreased expression of FLT3LG mRNA (PMID 23557933)
- Resveratrol results in increased activity of [KITL protein co-treated with THPO protein co-treated with FLT3LG protein co-treated with IL6 protein] (PMID 26160960)
- [Plant Extracts co-treated with Resveratrol] results in decreased expression of FLYWCH1 mRNA (PMID 23557933)
- [Plant Extracts co-treated with Resveratrol] results in decreased expression of FMO2 mRNA (PMID 23557933)
- [Plant Extracts co-treated with Resveratrol] results in increased expression of FMO5 mRNA (PMID 23557933)
- [Plant Extracts co-treated with Resveratrol] results in increased expression of FMR1 mRNA (PMID 23557933)
- Resveratrol inhibits the reaction [TGFB1 protein results in increased expression of FN1 mRNA] (PMID 23146760)
- Resveratrol inhibits the reaction [TGFB1 protein results in increased expression of FN1 protein] (PMID 23146760)
- Resveratrol inhibits the reaction [TGFB2 protein results in increased expression of FN1 mRNA alternative form] (PMID 25707573)
- SIRT1 protein promotes the reaction [Resveratrol inhibits the reaction [TGFB2 protein results in increased expression of FN1 mRNA alternative form]] (PMID 25707573)
- [Plant Extracts co-treated with Resveratrol] results in increased expression of FN3KRP mRNA (PMID 23557933)
- [Plant Extracts co-treated with Resveratrol] results in increased expression of FNDC3A mRNA (PMID 23557933)
- [Lipopolysaccharides co-treated with Resveratrol] results in decreased expression of FNDC3B mRNA (PMID 26667767)
- [Plant Extracts co-treated with Resveratrol] results in decreased expression of FNDC4 mRNA (PMID 23557933)
- 2-(2-amino-3-methoxyphenyl)-4H-1-benzopyran-4-one inhibits the reaction [Resveratrol results in increased expression of FOS mRNA] (PMID 11889192)
- Resveratrol affects the localization of and results in increased activity of FOS protein (PMID 25149975)
- Resveratrol inhibits the reaction [Glucose results in increased expression of FOS protein] (PMID 38156429)
- Resveratrol inhibits the reaction [Hydrogen Peroxide results in increased activity of FOS protein] (PMID 14623829)
- Resveratrol inhibits the reaction [JUN protein binds to FOS protein] (PMID 16761963)
- Resveratrol inhibits the reaction [Oxygen deficiency results in increased expression of FOS mRNA] (PMID 23452621)
- Resveratrol inhibits the reaction [TNF protein results in increased activity of [FOS protein binds to JUN protein]] (PMID 10843709)
- [Resveratrol results in decreased expression of [RELA co-treated with FOS]] which results in decreased expression of MMP9 (PMID 21238464)
- Resveratrol results in increased expression of and results in increased activity of FOS protein (PMID 12663506, 16928824)
- [Plant Extracts co-treated with Resveratrol] results in decreased expression of FOSL1 mRNA (PMID 23557933)
- [Plant Extracts co-treated with Resveratrol] results in decreased expression of FOXD2 mRNA (PMID 23557933)
- [Plant Extracts co-treated with Resveratrol] results in decreased expression of FOXF1 mRNA (PMID 23557933)
- [Plant Extracts co-treated with Resveratrol] results in decreased expression of FOXG1 mRNA (PMID 23557933)
- [Plant Extracts co-treated with Resveratrol] results in decreased expression of FOXI1 mRNA (PMID 23557933)
- [Plant Extracts co-treated with Resveratrol] results in decreased expression of FOXI2 mRNA (PMID 23557933)
- [Plant Extracts co-treated with Resveratrol] results in decreased expression of FOXJ2 mRNA (PMID 23557933)
- [Plant Extracts co-treated with Resveratrol] results in decreased expression of FOXL1 mRNA (PMID 23557933)
- [Plant Extracts co-treated with Resveratrol] results in decreased expression of FOXL2 mRNA (PMID 23557933)
- [Coumestrol co-treated with Resveratrol] results in increased expression of FOXM1 mRNA (PMID 19167446)
- [Plant Extracts co-treated with Resveratrol] results in decreased expression of FOXN4 mRNA (PMID 23557933)
- dorsomorphin inhibits the reaction [Resveratrol affects the localization of FOXO1 protein] (PMID 25065674)
- dorsomorphin inhibits the reaction [Resveratrol results in increased stability of FOXO1 protein] (PMID 25065674)
- FOXO1 protein affects the reaction [Resveratrol results in increased expression of NOS3 mRNA] (PMID 23583951)
- FOXO1 protein affects the reaction [Resveratrol results in increased expression of NOS3 protein] (PMID 23583951)
- FOXO1 protein affects the reaction [Resveratrol results in increased expression of TNFRSF10A protein] (PMID 21179458)
- FOXO1 protein affects the reaction [Resveratrol results in increased expression of TNFRSF10B protein] (PMID 21179458)
- FOXO1 protein results in decreased susceptibility to Resveratrol (PMID 20012470)
- Resveratrol affects the localization of and results in decreased phosphorylation of FOXO1 protein (PMID 21980390)
- Resveratrol promotes the reaction [FOXO1 protein binds to NOS3 promoter] (PMID 23583951)
- Resveratrol promotes the reaction [FOXO1 protein results in increased expression of SOD2 mRNA] (PMID 25065674)
- FOXO3 protein affects the reaction [Resveratrol results in increased expression of NOS3 mRNA] (PMID 23583951)
- FOXO3 protein affects the reaction [Resveratrol results in increased expression of NOS3 protein] (PMID 23583951)
- FOXO3 protein affects the reaction [Resveratrol results in increased expression of TNFRSF10A protein] (PMID 21179458)
- FOXO3 protein affects the reaction [Resveratrol results in increased expression of TNFRSF10B protein] (PMID 21179458)
- FOXO3 protein results in decreased susceptibility to Resveratrol (PMID 20012470)
- MAT2B mutant form inhibits the reaction [Resveratrol results in increased expression of FOXO3 protein] (PMID 23814050)
- Niacinamide inhibits the reaction [Resveratrol results in increased expression of FOXO3 protein] (PMID 23022493)
- PARP1 protein affects the reaction [Resveratrol results in increased expression of FOXO3 protein] (PMID 25533949)
- Resveratrol affects the localization of and results in increased activity of FOXO3 protein (PMID 17513867)
- Resveratrol inhibits the reaction [IGF1 protein results in increased phosphorylation of FOXO3 protein] (PMID 17513867)
- Resveratrol inhibits the reaction [[Oxygen co-treated with Oxygen deficiency] results in increased acetylation of FOXO3 protein] (PMID 25472572)
- Resveratrol promotes the reaction [2-(2-amino-3-methoxyphenyl)-4H-1-benzopyran-4-one results in decreased phosphorylation of and results in increased localization of FOXO3 protein] (PMID 20012470)
- Resveratrol promotes the reaction [FOXO3 protein binds to NOS3 promoter] (PMID 23583951)
- Resveratrol promotes the reaction [SIRT1 protein binds to FOXO3 protein] (PMID 21713995)
- Resveratrol promotes the reaction [[SIRT1 protein binds to FOXO3 protein] which binds to RUNX2 3' UTR] (PMID 21713995)
- Resveratrol promotes the reaction [[[SIRT1 protein binds to FOXO3 protein] which binds to RUNX2 3' UTR] which results in increased expression of RUNX2 mRNA] (PMID 21713995)
- Resveratrol results in decreased phosphorylation of and results in increased localization of FOXO3 protein (PMID 20012470)
- Resveratrol results in increased acetylation of and results in increased expression of FOXO3 protein (PMID 25533949)
- [Resveratrol results in increased activity of SIRT1 protein] which results in increased expression of FOXO3 protein (PMID 21713995)
- SIRT1 protein affects the reaction [Resveratrol results in increased expression of FOXO3 protein] (PMID 23022493)
- STF-118804 inhibits the reaction [Resveratrol results in increased expression of FOXO3 protein] (PMID 25533949)
- FOXO4 protein affects the reaction [Resveratrol results in increased expression of TNFRSF10A protein] (PMID 21179458)
- FOXO4 protein affects the reaction [Resveratrol results in increased expression of TNFRSF10B protein] (PMID 21179458)
- FOXO4 protein results in decreased susceptibility to Resveratrol (PMID 20012470)
- Resveratrol inhibits the reaction [INS protein results in increased phosphorylation of FOXO4 protein] (PMID 17550345)
- [Plant Extracts co-treated with Resveratrol] results in decreased expression of FOXP4 mRNA (PMID 23557933)
- [Coumestrol co-treated with Resveratrol] results in increased expression of FOXRED2 mRNA (PMID 19167446)
- [Plant Extracts co-treated with Resveratrol] results in decreased expression of FOXS1 mRNA (PMID 23557933)
- [Plant Extracts co-treated with Resveratrol] results in increased expression of FRA10AC1 mRNA (PMID 23557933)
- [Plant Extracts co-treated with Resveratrol] results in decreased expression of FRMD1 mRNA (PMID 23557933)
- [Coumestrol co-treated with Resveratrol] results in decreased expression of FRMD6 mRNA (PMID 19167446)
- [Plant Extracts co-treated with Resveratrol] results in decreased expression of FRMD8 mRNA (PMID 23557933)
- [Plant Extracts co-treated with Resveratrol] results in decreased expression of FRRS1L mRNA (PMID 23557933)
- [Plant Extracts co-treated with Resveratrol] results in increased expression of FRS2 mRNA (PMID 23557933)
- [Plant Extracts co-treated with Resveratrol] results in decreased expression of FSTL4 mRNA (PMID 23557933)
- 2-(4-morpholinyl)-8-phenyl-4H-1-benzopyran-4-one inhibits the reaction [Resveratrol results in increased expression of FTH1 mRNA] (PMID 23829535)
- GSK3B protein affects the reaction [Resveratrol results in increased expression of FTH1 mRNA] (PMID 23829535)
- Resveratrol promotes the reaction [NFE2L2 protein binds to FTH1 enhancer] (PMID 23829535)
- [Plant Extracts co-treated with Resveratrol] results in decreased expression of FTH1P19 mRNA (PMID 23557933)
- [Plant Extracts co-treated with Resveratrol] results in decreased expression of FTHL17 mRNA (PMID 23557933)
- [Plant Extracts co-treated with Resveratrol] results in decreased expression of FTMT mRNA (PMID 23557933)
- [Plant Extracts co-treated with Resveratrol] results in increased expression of FTSJ3 mRNA (PMID 23557933)
- [Plant Extracts co-treated with Resveratrol] results in increased expression of FUBP1 mRNA (PMID 23557933)
- [Coumestrol co-treated with Resveratrol] results in decreased expression of FUCA1 mRNA (PMID 19167446)
- [Plant Extracts co-treated with Resveratrol] results in increased expression of FUCA2 mRNA (PMID 23557933)
- [Plant Extracts co-treated with Resveratrol] results in decreased expression of FUT3 mRNA (PMID 23557933)
- [Plant Extracts co-treated with Resveratrol] results in increased expression of FXR1 mRNA (PMID 23557933)
- [Plant Extracts co-treated with Resveratrol] results in decreased expression of FXYD2 mRNA (PMID 23557933)
- [Plant Extracts co-treated with Resveratrol] results in decreased expression of FXYD7 mRNA (PMID 23557933)
- [Coumestrol co-treated with Resveratrol] results in increased expression of FYB2 mRNA (PMID 19167446)
- Resveratrol promotes the reaction [[ITGAV protein binds to ITGB3 protein] which affects the localization of FYN protein] (PMID 21467134)
- [Coumestrol co-treated with Resveratrol] results in decreased expression of FZD2 mRNA (PMID 19167446)
- [Plant Extracts co-treated with Resveratrol] results in decreased expression of FZD4 mRNA (PMID 23557933)
- [Plant Extracts co-treated with Resveratrol] results in decreased expression of FZD7 mRNA (PMID 23557933)
- [Plant Extracts co-treated with Resveratrol] results in increased expression of GABPA mRNA (PMID 23557933)
- [Plant Extracts co-treated with Resveratrol] results in increased expression of GABPB1 mRNA (PMID 23557933)
- [Plant Extracts co-treated with Resveratrol] results in decreased expression of GABRA4 mRNA (PMID 23557933)
- [Plant Extracts co-treated with Resveratrol] results in decreased expression of GABRB2 mRNA (PMID 23557933)
- Panobinostat promotes the reaction [Resveratrol inhibits the reaction [STAT3 protein binds to GADD45G promoter]] (PMID 23681230)
- Panobinostat promotes the reaction [Resveratrol results in increased expression of GADD45G mRNA] (PMID 23681230)
- Resveratrol inhibits the reaction [STAT3 protein binds to GADD45G promoter] (PMID 23681230)
- Resveratrol promotes the reaction [Panobinostat results in increased expression of GADD45G mRNA] (PMID 23681230)
- [Plant Extracts co-treated with Resveratrol] results in decreased expression of GAGE12B mRNA (PMID 23557933)
- [Plant Extracts co-treated with Resveratrol] results in decreased expression of GAL mRNA (PMID 23557933)
- [Plant Extracts co-treated with Resveratrol] results in decreased expression of GAL3ST4 mRNA (PMID 23557933)
- [Plant Extracts co-treated with Resveratrol] results in increased expression of GALK2 mRNA (PMID 23557933)
- [Coumestrol co-treated with Resveratrol] results in decreased expression of GALNT10 mRNA (PMID 19167446)
- [Plant Extracts co-treated with Resveratrol] results in decreased expression of GALNT14 mRNA (PMID 23557933)
- [Plant Extracts co-treated with Resveratrol] results in decreased expression of GALNT15 mRNA (PMID 23557933)
- [Plant Extracts co-treated with Resveratrol] results in decreased expression of GALNT16 mRNA (PMID 23557933)
- [Plant Extracts co-treated with Resveratrol] results in decreased expression of GALNT17 mRNA (PMID 23557933)
- [Plant Extracts co-treated with Resveratrol] results in increased expression of GALNT4 mRNA (PMID 23557933)
- [Plant Extracts co-treated with Resveratrol] results in decreased expression of GALNT5 mRNA (PMID 23557933)
- [Coumestrol co-treated with Resveratrol] results in decreased expression of GALNT7 mRNA (PMID 19167446)
- [Plant Extracts co-treated with Resveratrol] results in increased expression of GALNT7 mRNA (PMID 23557933)
- [Plant Extracts co-treated with Resveratrol] results in decreased expression of GALR1 mRNA (PMID 23557933)
- [Plant Extracts co-treated with Resveratrol] results in decreased expression of GALR3 mRNA (PMID 23557933)
- [Plant Extracts co-treated with Resveratrol] results in increased expression of GAPVD1 mRNA (PMID 23557933)
- [Plant Extracts co-treated with Resveratrol] results in decreased expression of GARIN1B mRNA (PMID 23557933)
- [Plant Extracts co-treated with Resveratrol] results in decreased expression of GARIN3 mRNA (PMID 23557933)
- [Plant Extracts co-treated with Resveratrol] results in decreased expression of GARIN4 mRNA (PMID 23557933)
- [Plant Extracts co-treated with Resveratrol] results in decreased expression of GARIN5B mRNA (PMID 23557933)
- [Plant Extracts co-treated with Resveratrol] results in increased expression of GARS1 mRNA (PMID 23557933)
- [Plant Extracts co-treated with Resveratrol] results in increased expression of GART mRNA (PMID 23557933)
- [Plant Extracts co-treated with Resveratrol] results in decreased expression of GAS2L1 mRNA (PMID 23557933)
- [Coumestrol co-treated with Resveratrol] results in increased expression of GAS2L3 mRNA (PMID 19167446)
- [Plant Extracts co-treated with Resveratrol] results in decreased expression of GASK1A mRNA (PMID 23557933)
- [Plant Extracts co-treated with Resveratrol] results in decreased expression of GATA5 mRNA (PMID 23557933)
- [Plant Extracts co-treated with Resveratrol] results in increased expression of GATD3 mRNA (PMID 23557933)
- Resveratrol inhibits the reaction [GBA1 protein mutant form results in decreased expression of PDHX protein] (PMID 26027833)
- [Plant Extracts co-treated with Resveratrol] results in increased expression of GBE1 mRNA (PMID 23557933)
- [Plant Extracts co-treated with Resveratrol] results in increased expression of GBP2 mRNA (PMID 23557933)
- [Plant Extracts co-treated with Resveratrol] results in decreased expression of GBX2 mRNA (PMID 23557933)
- [Plant Extracts co-treated with Resveratrol] results in decreased expression of GCAT mRNA (PMID 23557933)
- [Plant Extracts co-treated with Resveratrol] results in increased expression of GCC1 mRNA (PMID 23557933)
- [Plant Extracts co-treated with Resveratrol] results in increased expression of GCFC2 mRNA (PMID 23557933)
